compound 14 [PMID: 24900428]
Type: synthetic organic

Targets:
- casein kinase 1 alpha 1 [CSNK1A1] (inhibitor, inhibition; pIC50 6.3; human; PMID 24900428)
- casein kinase 1 delta [CSNK1D] (inhibitor, inhibition; pIC50 7.2; human; PMID 24900428)
- casein kinase 1 gamma 2 [CSNK1G2] (inhibitor, inhibition, selective; pIC50 8.5; human; PMID 24900428)